# NAP regulon

Organism: Arabidopsis thaliana
Source: ATRM (Arabidopsis Transcriptional Regulatory Map)

Activated targets (1):
- ASN1 (AT3G47340), glutamine-dependent asparagine synthase 1: PMID 20007449

Repressed targets (2):
- KIN2 (AT5G15970), stress-responsive protein (KIN2) / stress-induced protein (KIN2) / cold-responsive protein (COR6.6) / cold-regulated protein (COR6.6): PMID 12713537
- LTI78 (AT5G52310), low-temperature-responsive protein 78 (LTI78) / desiccation-responsive protein 29A (RD29A): PMID 12713537

Regulator gene: AT1G69490, NAC-like, activated by AP3/PI
